Methylglyoxal degradation in Ectopseudomonas mendocina (strain ymp) (Pseudomonas mendocina)

Class: Secondary metabolite metabolism

Sub-pathway: (R)-lactate from methylglyoxal
Step 2 of 2: Hydroxyacylglutathione hydrolase, gene gloB (Pmen_2064), UniProt A4XU09, EC 3.1.2.6
  an S-(2-hydroxyacyl)glutathione + H2O = a 2-hydroxy carboxylate + glutathione + H(+) [RHEA:21864]
  Cofactors: Zn(2+)
  Function: Thiolesterase that catalyzes the hydrolysis of S-D-lactoyl-glutathione to form glutathione and D-lactic acid.
  Evidence for the pathway: by sequence model
